Equation: daidzein + ATP + H2O = daidzein 7-O-phosphate + AMP + phosphate + H(+)
Left side:
- daidzein [daidzein(1−)]: CHEBI:77764; formula C15H9O4, charge -1; SMILES O=c1c(-c2ccc(O)cc2)coc2cc([O-])ccc12
- ATP [ATP(4−)]: CHEBI:30616; formula C10H12N5O13P3, charge -4; SMILES Nc1ncnc2c1ncn2[C@@H]1O[C@H](COP(=O)([O-])OP(=O)([O-])OP(=O)([O-])[O-])[C@@H](O)[C@H]1O
- H2O [water]: CHEBI:15377; formula H2O, charge 0; SMILES O
Right side:
- daidzein 7-O-phosphate [daidzein 7-O-phosphate(2-)]: CHEBI:747503; formula C15H9O7P, charge -2
- AMP [adenosine 5'-monophosphate(2−)]: CHEBI:456215; formula C10H12N5O7P, charge -2; SMILES Nc1ncnc2c1ncn2[C@@H]1O[C@H](COP(=O)([O-])[O-])[C@@H](O)[C@H]1O
- phosphate [hydrogenphosphate]: CHEBI:43474; formula HO4P, charge -2; SMILES O=P([O-])([O-])O
- H(+) [hydron]: CHEBI:15378; formula H, charge 1; SMILES [H+]
Status: approved, chemically balanced.

Literature: PMID:36084586

Enzyme classification: EC 2.7.9.7, Transferases; Transferring phosphorus-containing groups; Phosphotransferases with paired acceptors
Cross-references: MetaCyc RXN-25708
Comment: Published in: Hsu, C., Tsai, H.Y., Chen, S.D., Chang, C.F. and Su, N.W. Molecular insights into a promiscuous dikinase catalyzing monophosphorylation of structurally diverse natural polyphenols. ACS Catalysis 15 (2025) 13179–13191. DOI:10.1021/acscatal.5c03147
Rhea entry RHEA:87891.
